Organism: Homo sapiens
Source: TRRUST v2
Content: regulatory links found by sentence-based text mining and checked by hand

Activated targets (23):
- CASP7 (caspase 7): PMID 10918594
- CD40 (CD40 molecule): PMID 18694960
- CEACAM1 (CEA cell adhesion molecule 1): PMID 21050451
- CIITA (class II major histocompatibility complex transactivator): PMID 10557076, 11464288, 10202014, 9916712
- CXCL10 (C-X-C motif chemokine ligand 10): PMID 19342664
- CYBB (cytochrome b-245 beta chain): PMID 9593745
- EIF2AK2 (eukaryotic translation initiation factor 2 alpha kinase 2): PMID 8622878
- HLA-A (major histocompatibility complex, class I, A): PMID 19428110
- IFIT3 (interferon induced protein with tetratricopeptide repeats 3): PMID 21056555
- IFNA1 (interferon alpha 1): PMID 12077266, 7606736
- IFNA13 (interferon alpha 13): PMID 12077266
- IFNB1 (interferon beta 1): PMID 8021262, 17073600, 18575764, 22547704
- IFNG (interferon gamma): PMID 13678429
- IL10 (interleukin 10): PMID 12817009
- IL27 (interleukin 27): PMID 17684041, 20083668
- IRF2 (interferon regulatory factor 2): PMID 9054665
- NCF2 (neutrophil cytosolic factor 2): PMID 10570299
- PSMB9 (proteasome 20S subunit beta 9): PMID 18694960, 10764778, 10921891, 16703666, 9632673
- RIGI (RNA sensor RIG-I): PMID 22391244
- SOCS1 (suppressor of cytokine signaling 1): PMID 20644166
- SOCS2 (suppressor of cytokine signaling 2): PMID 22291912
- TAP1 (transporter 1, ATP binding cassette subfamily B member): PMID 18694960, 9632673
- TNFSF10 (TNF superfamily member 10): PMID 21858676

Repressed targets (11):
- BCL2 (BCL2 apoptosis regulator): PMID 10918594
- CCNB1 (cyclin B1): PMID 22200613
- CCNE1 (cyclin E1): PMID 22200613
- CDK1 (cyclin dependent kinase 1): PMID 22200613
- CDK2 (cyclin dependent kinase 2): PMID 22200613
- CDK4 (cyclin dependent kinase 4): PMID 22200613
- CDKN1A (cyclin dependent kinase inhibitor 1A): PMID 12531694, 12420214, 15509808
- DST (dystonin): PMID 15560761
- E2F1 (E2F transcription factor 1): PMID 22200613
- FOXP3 (forkhead box P3): PMID 18641303
- MYB (MYB proto-oncogene, transcription factor): PMID 10739671

Targets, direction not stated (17):
- CCL5 (C-C motif chemokine ligand 5): PMID 10385645
- ERAP2 (endoplasmic reticulum aminopeptidase 2): PMID 15691326
- FASLG (Fas ligand): PMID 14563113
- HLA-G (major histocompatibility complex, class I, G): PMID 11087747
- IL12A (interleukin 12A): PMID 16622221
- IL12B (interleukin 12B): PMID 10657616
- MMP9 (matrix metallopeptidase 9): PMID 12105194
- OGN (osteoglycin): PMID 12835654
- PIGR (polymeric immunoglobulin receptor): PMID 9973374
- POLH (DNA polymerase eta): PMID 22367195
- PSMB10 (proteasome 20S subunit beta 10): PMID 18694960
- SLPI (secretory leukocyte peptidase inhibitor): PMID 10498899
- TAP2 (transporter 2, ATP binding cassette subfamily B member): PMID 18694960
- TAPBP (TAP binding protein): PMID 18694960
- TP53 (tumor protein p53): PMID 19003964
- TRIM22 (tripartite motif containing 22): PMID 21683060, 23670564, 23729439
- VCAM1 (vascular cell adhesion molecule 1): PMID 15265939, 22182512

Transcription factor: IRF1 (interferon regulatory factor 1)
